Relations of Homo sapiens WNK2 in PhosphoSitePlus, through Pathway Commons

WNK2 controls phosphorylation of STK39 [PMID 16083423, 16964243, 17190791, 18088087, 18270262, 19369195 and 23 more]; WNK1 [PMID 17190791, 18270262, 20354225, 21712546, 22032326, 22424773 and 7 more].